Tetrahydrofolate interconversion in Mycobacteroides abscessus (strain ATCC 19977 / DSM 44196 / CCUG 20993 / CIP 104536 / JCM 13569 / NCTC 13031 / TMC 1543 / L948) (Mycobacterium abscessus)

Class: One-carbon metabolism

Member: Bifunctional protein FolD, gene folD (MAB_3692c), UniProt B1MG21, EC 1.5.1.5, 3.5.4.9
  (6R)-5,10-methylene-5,6,7,8-tetrahydrofolate + NADP(+) = (6R)-5,10-methenyltetrahydrofolate + NADPH [RHEA:22812]
  (6R)-5,10-methenyltetrahydrofolate + H2O = (6R)-10-formyltetrahydrofolate + H(+) [RHEA:23700]
  Evidence for the pathway: by sequence model
